MNXR133901: D-amino-acid transaminase

Reaction: L-alanine (MNXM1105732) + 2-oxoglutarate (MNXM1368744) = pyruvate (MNXM23) + D-glutamate (MNXM331)
Mass and charge balanced.
Compounds:
- L-alanine (MNXM1105732; chebi:57972), C3H7NO2, charge 0, SMILES C[C@H]([NH3+])C(=O)[O-]
- 2-oxoglutarate (MNXM1368744; chebi:16810), C5H4O5, charge -2, SMILES O=C([O-])CCC(=O)C(=O)[O-]
- pyruvate (MNXM23; chebi:15361), C3H3O3, charge -1, SMILES CC(=O)C(=O)[O-]
- D-glutamate (MNXM331; chebi:29986), C5H8NO4, charge -1, SMILES [NH3+][C@H](CCC(=O)[O-])C(=O)[O-]
EC numbers: 2.6.1.21 (D-amino-acid transaminase)

The same reaction in each source database:
- SABIO-RK 9676: L-Alanine + 2-Oxoglutarate = Pyruvate + D-Glutamate
